COL4A6 (collagen, type IV, alpha 6)
Signalling relations curated in SPIKE. Organism: Homo sapiens.

- Member of: Collagen-IV (family)
- Interacts with: DCN (IP) [PMID 16189514]; MMP9 (IP) [PMID 16189514]; CD93 (IP) [PMID 16189514]; OSM (IP) [PMID 16189514]; APP (IP) [PMID 16189514]; SERPINE2 (IP) [PMID 16189514]; FBLN2 (IP) [PMID 16713569]; MATN2 (IP) [PMID 16713569]